methylmercuric chloride (part 3 of 5)
Homo sapiens, Comparative Toxicogenomics Database, MeSH C004925

- [Tetrachlorodibenzodioxin co-treated with 3,4,5,3',4'-pentachlorobiphenyl co-treated with 2,4,5,2',4',5'-hexachlorobiphenyl co-treated with perfluorooctane sulfonic acid co-treated with hexabromocyclododecane co-treated with 2,2',4,4'-tetrabromodiphenyl ether co-treated with tributyltin co-treated with methylmercuric chloride] results in increased expression of CYP1A1 mRNA (PMID 25765474)
- [NOG protein co-treated with methylmercuric chloride co-treated with dorsomorphin co-treated with 4-(5-benzo(1,3)dioxol-5-yl-4-pyridin-2-yl-1H-imidazol-2-yl)benzamide] results in increased expression of CYP1B1 mRNA (PMID 27188386)
- [NOG protein co-treated with methylmercuric chloride co-treated with dorsomorphin co-treated with 4-(5-benzo(1,3)dioxol-5-yl-4-pyridin-2-yl-1H-imidazol-2-yl)benzamide] results in increased expression of CYYR1 mRNA (PMID 27188386)
- [NOG protein co-treated with methylmercuric chloride co-treated with dorsomorphin co-treated with 4-(5-benzo(1,3)dioxol-5-yl-4-pyridin-2-yl-1H-imidazol-2-yl)benzamide] results in increased expression of DAZAP1 mRNA (PMID 27188386)
- [NOG protein co-treated with methylmercuric chloride co-treated with dorsomorphin co-treated with 4-(5-benzo(1,3)dioxol-5-yl-4-pyridin-2-yl-1H-imidazol-2-yl)benzamide] results in increased expression of DCLK1 mRNA (PMID 27188386)
- [NOG protein co-treated with methylmercuric chloride co-treated with dorsomorphin co-treated with 4-(5-benzo(1,3)dioxol-5-yl-4-pyridin-2-yl-1H-imidazol-2-yl)benzamide] results in decreased expression of DENND1B mRNA (PMID 27188386)
- [NOG protein co-treated with methylmercuric chloride co-treated with dorsomorphin co-treated with 4-(5-benzo(1,3)dioxol-5-yl-4-pyridin-2-yl-1H-imidazol-2-yl)benzamide] results in increased expression of DKK1 mRNA (PMID 27188386)
- [NOG protein co-treated with methylmercuric chloride co-treated with dorsomorphin co-treated with 4-(5-benzo(1,3)dioxol-5-yl-4-pyridin-2-yl-1H-imidazol-2-yl)benzamide] results in increased expression of DLAT mRNA (PMID 27188386)
- [NOG protein co-treated with methylmercuric chloride co-treated with dorsomorphin co-treated with 4-(5-benzo(1,3)dioxol-5-yl-4-pyridin-2-yl-1H-imidazol-2-yl)benzamide] results in increased expression of DPYSL4 mRNA (PMID 27188386)
- [NOG protein co-treated with methylmercuric chloride co-treated with dorsomorphin co-treated with 4-(5-benzo(1,3)dioxol-5-yl-4-pyridin-2-yl-1H-imidazol-2-yl)benzamide] results in increased expression of DRAXIN mRNA (PMID 27188386)
- [NOG protein co-treated with methylmercuric chloride co-treated with dorsomorphin co-treated with 4-(5-benzo(1,3)dioxol-5-yl-4-pyridin-2-yl-1H-imidazol-2-yl)benzamide] results in increased expression of DUBR mRNA (PMID 27188386)
- HOXB13 protein affects the reaction [methylmercuric chloride results in increased expression of EDN1 mRNA] (PMID 31878059)
- [NOG protein co-treated with methylmercuric chloride co-treated with dorsomorphin co-treated with 4-(5-benzo(1,3)dioxol-5-yl-4-pyridin-2-yl-1H-imidazol-2-yl)benzamide] results in increased expression of EGLN3 mRNA (PMID 27188386)
- [NOG protein co-treated with methylmercuric chloride co-treated with dorsomorphin co-treated with 4-(5-benzo(1,3)dioxol-5-yl-4-pyridin-2-yl-1H-imidazol-2-yl)benzamide] results in increased expression of EGR1 mRNA (PMID 27188386)
- [NOG protein co-treated with methylmercuric chloride co-treated with dorsomorphin co-treated with 4-(5-benzo(1,3)dioxol-5-yl-4-pyridin-2-yl-1H-imidazol-2-yl)benzamide] results in increased expression of EIF5 mRNA (PMID 27188386)
- [NOG protein co-treated with methylmercuric chloride co-treated with dorsomorphin co-treated with 4-(5-benzo(1,3)dioxol-5-yl-4-pyridin-2-yl-1H-imidazol-2-yl)benzamide] results in increased expression of ELK3 mRNA (PMID 27188386)
- ELOVL3 protein results in decreased susceptibility to methylmercuric chloride (PMID 24118919)
- [NOG protein co-treated with methylmercuric chloride co-treated with dorsomorphin co-treated with 4-(5-benzo(1,3)dioxol-5-yl-4-pyridin-2-yl-1H-imidazol-2-yl)benzamide] results in increased expression of EPCAM mRNA (PMID 27188386)
- [NOG protein co-treated with methylmercuric chloride co-treated with dorsomorphin co-treated with 4-(5-benzo(1,3)dioxol-5-yl-4-pyridin-2-yl-1H-imidazol-2-yl)benzamide] results in increased expression of EPHA2 mRNA (PMID 27188386)
- [NOG protein co-treated with methylmercuric chloride co-treated with dorsomorphin co-treated with 4-(5-benzo(1,3)dioxol-5-yl-4-pyridin-2-yl-1H-imidazol-2-yl)benzamide] results in increased expression of ETNK1 mRNA (PMID 27188386)
- methylmercuric chloride affects the reaction [[Doxycycline co-treated with Bucladesine co-treated with GDNF protein] affects the reaction [EZH2 protein binds to NR4A1 promoter]] (PMID 36565944)
- [NOG protein co-treated with methylmercuric chloride co-treated with dorsomorphin co-treated with 4-(5-benzo(1,3)dioxol-5-yl-4-pyridin-2-yl-1H-imidazol-2-yl)benzamide] results in decreased expression of FABP7 mRNA (PMID 27188386)
- [NOG protein co-treated with methylmercuric chloride co-treated with dorsomorphin co-treated with 4-(5-benzo(1,3)dioxol-5-yl-4-pyridin-2-yl-1H-imidazol-2-yl)benzamide] results in increased expression of FADS1 mRNA (PMID 27188386)
- [NOG protein co-treated with methylmercuric chloride co-treated with dorsomorphin co-treated with 4-(5-benzo(1,3)dioxol-5-yl-4-pyridin-2-yl-1H-imidazol-2-yl)benzamide] results in increased expression of FAM120A mRNA (PMID 27188386)
- [NOG protein co-treated with methylmercuric chloride co-treated with dorsomorphin co-treated with 4-(5-benzo(1,3)dioxol-5-yl-4-pyridin-2-yl-1H-imidazol-2-yl)benzamide] results in increased expression of FAS mRNA (PMID 27188386)
- [NOG protein co-treated with methylmercuric chloride co-treated with dorsomorphin co-treated with 4-(5-benzo(1,3)dioxol-5-yl-4-pyridin-2-yl-1H-imidazol-2-yl)benzamide] results in increased expression of FGFBP3 mRNA (PMID 27188386)
- [NOG protein co-treated with methylmercuric chloride co-treated with dorsomorphin co-treated with 4-(5-benzo(1,3)dioxol-5-yl-4-pyridin-2-yl-1H-imidazol-2-yl)benzamide] results in increased expression of FGFR3 mRNA (PMID 27188386)
- [NOG protein co-treated with methylmercuric chloride co-treated with dorsomorphin co-treated with 4-(5-benzo(1,3)dioxol-5-yl-4-pyridin-2-yl-1H-imidazol-2-yl)benzamide] results in increased expression of FN1 mRNA (PMID 27188386)
- NEXN-AS1 protein affects the reaction [methylmercuric chloride results in increased expression of FRG2C mRNA] (PMID 31878059)
- [NOG protein co-treated with methylmercuric chloride co-treated with dorsomorphin co-treated with 4-(5-benzo(1,3)dioxol-5-yl-4-pyridin-2-yl-1H-imidazol-2-yl)benzamide] results in increased expression of FRY mRNA (PMID 27188386)
- [NOG protein co-treated with methylmercuric chloride co-treated with dorsomorphin co-treated with 4-(5-benzo(1,3)dioxol-5-yl-4-pyridin-2-yl-1H-imidazol-2-yl)benzamide] results in increased expression of FST mRNA (PMID 27188386)
- [NOG protein co-treated with methylmercuric chloride co-treated with dorsomorphin co-treated with 4-(5-benzo(1,3)dioxol-5-yl-4-pyridin-2-yl-1H-imidazol-2-yl)benzamide] results in increased expression of FTH1 mRNA (PMID 27188386)
- [NOG protein co-treated with methylmercuric chloride co-treated with dorsomorphin co-treated with 4-(5-benzo(1,3)dioxol-5-yl-4-pyridin-2-yl-1H-imidazol-2-yl)benzamide] results in increased expression of FTL mRNA (PMID 27188386)
- [NOG protein co-treated with methylmercuric chloride co-treated with dorsomorphin co-treated with 4-(5-benzo(1,3)dioxol-5-yl-4-pyridin-2-yl-1H-imidazol-2-yl)benzamide] results in increased expression of FZD7 mRNA (PMID 27188386)
- [NOG protein co-treated with methylmercuric chloride co-treated with dorsomorphin co-treated with 4-(5-benzo(1,3)dioxol-5-yl-4-pyridin-2-yl-1H-imidazol-2-yl)benzamide] results in increased expression of GABRB3 mRNA (PMID 27188386)
- [NOG protein co-treated with methylmercuric chloride co-treated with dorsomorphin co-treated with 4-(5-benzo(1,3)dioxol-5-yl-4-pyridin-2-yl-1H-imidazol-2-yl)benzamide] results in increased expression of GAD1 mRNA (PMID 27188386)
- [NOG protein co-treated with methylmercuric chloride co-treated with dorsomorphin co-treated with 4-(5-benzo(1,3)dioxol-5-yl-4-pyridin-2-yl-1H-imidazol-2-yl)benzamide] results in increased expression of GADD45A mRNA (PMID 27188386)
- NEXN-AS1 protein affects the reaction [methylmercuric chloride results in increased expression of GADD45G mRNA] (PMID 31878059)
- [NOG protein co-treated with methylmercuric chloride co-treated with dorsomorphin co-treated with 4-(5-benzo(1,3)dioxol-5-yl-4-pyridin-2-yl-1H-imidazol-2-yl)benzamide] results in increased expression of GATAD2A mRNA (PMID 27188386)
- GCLC protein results in decreased susceptibility to methylmercuric chloride (PMID 24118919)
- [NOG protein co-treated with methylmercuric chloride co-treated with dorsomorphin co-treated with 4-(5-benzo(1,3)dioxol-5-yl-4-pyridin-2-yl-1H-imidazol-2-yl)benzamide] results in increased expression of GCLM mRNA (PMID 27188386)
- methylmercuric chloride affects the reaction [[Doxycycline co-treated with Bucladesine co-treated with GDNF protein] affects the expression of NR4A1 mRNA] (PMID 36565944)
- methylmercuric chloride affects the reaction [[Doxycycline co-treated with Bucladesine co-treated with GDNF protein] affects the expression of NR4A1 protein] (PMID 36565944)
- methylmercuric chloride affects the reaction [[Doxycycline co-treated with Bucladesine co-treated with GDNF protein] affects the methylation of NR4A1 promoter] (PMID 36565944)
- [NOG protein co-treated with methylmercuric chloride co-treated with dorsomorphin co-treated with 4-(5-benzo(1,3)dioxol-5-yl-4-pyridin-2-yl-1H-imidazol-2-yl)benzamide] results in increased expression of GLI2 mRNA (PMID 27188386)
- methylmercuric chloride results in increased expression of and results in decreased activity of GLRX protein (PMID 27180086)
- [NOG protein co-treated with methylmercuric chloride co-treated with dorsomorphin co-treated with 4-(5-benzo(1,3)dioxol-5-yl-4-pyridin-2-yl-1H-imidazol-2-yl)benzamide] results in increased expression of GNAL mRNA (PMID 27188386)
- [NOG protein co-treated with methylmercuric chloride co-treated with dorsomorphin co-treated with 4-(5-benzo(1,3)dioxol-5-yl-4-pyridin-2-yl-1H-imidazol-2-yl)benzamide] results in increased expression of GNG4 mRNA (PMID 27188386)
- HOXB13 protein affects the reaction [methylmercuric chloride results in increased expression of GOLGA6A mRNA] (PMID 31878059)
- [NOG protein co-treated with methylmercuric chloride co-treated with dorsomorphin co-treated with 4-(5-benzo(1,3)dioxol-5-yl-4-pyridin-2-yl-1H-imidazol-2-yl)benzamide] results in increased expression of GPC4 mRNA (PMID 27188386)
- GPX1 protein results in decreased susceptibility to methylmercuric chloride (PMID 19770487)
- [NOG protein co-treated with methylmercuric chloride co-treated with dorsomorphin co-treated with 4-(5-benzo(1,3)dioxol-5-yl-4-pyridin-2-yl-1H-imidazol-2-yl)benzamide] results in increased expression of GREM1 mRNA (PMID 27188386)
- [NOG protein co-treated with methylmercuric chloride co-treated with dorsomorphin co-treated with 4-(5-benzo(1,3)dioxol-5-yl-4-pyridin-2-yl-1H-imidazol-2-yl)benzamide] results in increased expression of GSE1 mRNA (PMID 27188386)
- [NOG protein co-treated with methylmercuric chloride co-treated with dorsomorphin co-treated with 4-(5-benzo(1,3)dioxol-5-yl-4-pyridin-2-yl-1H-imidazol-2-yl)benzamide] results in increased expression of GSPT1 mRNA (PMID 27188386)
- GSTP1 protein SNP affects the susceptibility to methylmercuric chloride (PMID 22401947)
- GSTP1 results in decreased susceptibility to methylmercuric chloride (PMID 28184905)
- methylmercuric chloride inhibits the reaction [GSTP1 protein SNP binds to and results in increased glutathionylation of Dinitrochlorobenzene] (PMID 22401947)
- [NOG protein co-treated with methylmercuric chloride co-treated with dorsomorphin co-treated with 4-(5-benzo(1,3)dioxol-5-yl-4-pyridin-2-yl-1H-imidazol-2-yl)benzamide] results in increased expression of GTSE1 mRNA (PMID 27188386)
- [NOG protein co-treated with methylmercuric chloride co-treated with dorsomorphin co-treated with 4-(5-benzo(1,3)dioxol-5-yl-4-pyridin-2-yl-1H-imidazol-2-yl)benzamide] results in increased expression of HACD1 mRNA (PMID 27188386)
- [NOG protein co-treated with methylmercuric chloride co-treated with dorsomorphin co-treated with 4-(5-benzo(1,3)dioxol-5-yl-4-pyridin-2-yl-1H-imidazol-2-yl)benzamide] results in increased expression of HAPSTR1 mRNA (PMID 27188386)
- HOXB13 protein affects the reaction [methylmercuric chloride results in increased expression of HSPA6 mRNA] (PMID 31878059)
- HOXB13 protein affects the reaction [methylmercuric chloride results in increased expression of NR4A2 mRNA] (PMID 31878059)
- HOXB13 protein affects the reaction [methylmercuric chloride results in increased expression of OSM mRNA] (PMID 31878059)
- HOXB13 protein affects the reaction [methylmercuric chloride results in increased expression of RASD1 mRNA] (PMID 31878059)
- HOXB13 protein affects the reaction [methylmercuric chloride results in increased expression of RFPL4A mRNA] (PMID 31878059)
- HOXB13 protein affects the reaction [methylmercuric chloride results in increased expression of RGS2 mRNA] (PMID 31878059)
- HOXB13 protein affects the reaction [methylmercuric chloride results in increased expression of TNF mRNA] (PMID 31878059)
- HOXB13 protein affects the susceptibility to methylmercuric chloride (PMID 31878059)
- methylmercuric chloride promotes the reaction [HOXB13 protein binds to OSM promoter] (PMID 31878059)
- [NOG protein co-treated with methylmercuric chloride co-treated with dorsomorphin co-treated with 4-(5-benzo(1,3)dioxol-5-yl-4-pyridin-2-yl-1H-imidazol-2-yl)benzamide] results in increased expression of HS6ST2 mRNA (PMID 27188386)
- NEXN-AS1 protein affects the reaction [methylmercuric chloride results in increased expression of HSD17B7 mRNA] (PMID 31878059)
- [NOG protein co-treated with methylmercuric chloride co-treated with dorsomorphin co-treated with 4-(5-benzo(1,3)dioxol-5-yl-4-pyridin-2-yl-1H-imidazol-2-yl)benzamide] results in increased expression of HSPA4 mRNA (PMID 27188386)
- NEXN-AS1 protein affects the reaction [methylmercuric chloride results in increased expression of HSPH1 mRNA] (PMID 31878059)
- [NOG protein co-treated with methylmercuric chloride co-treated with dorsomorphin co-treated with 4-(5-benzo(1,3)dioxol-5-yl-4-pyridin-2-yl-1H-imidazol-2-yl)benzamide] results in increased expression of HSPH1 mRNA (PMID 27188386)
- [NOG protein co-treated with methylmercuric chloride co-treated with dorsomorphin co-treated with 4-(5-benzo(1,3)dioxol-5-yl-4-pyridin-2-yl-1H-imidazol-2-yl)benzamide] results in increased expression of HTATIP2 mRNA (PMID 27188386)
- [NOG protein co-treated with methylmercuric chloride co-treated with dorsomorphin co-treated with 4-(5-benzo(1,3)dioxol-5-yl-4-pyridin-2-yl-1H-imidazol-2-yl)benzamide] results in decreased expression of ICA1L mRNA (PMID 27188386)
- [NOG protein co-treated with methylmercuric chloride co-treated with dorsomorphin co-treated with 4-(5-benzo(1,3)dioxol-5-yl-4-pyridin-2-yl-1H-imidazol-2-yl)benzamide] results in increased expression of ID1 mRNA (PMID 27188386)
- [NOG protein co-treated with methylmercuric chloride co-treated with dorsomorphin co-treated with 4-(5-benzo(1,3)dioxol-5-yl-4-pyridin-2-yl-1H-imidazol-2-yl)benzamide] results in increased expression of IDS mRNA (PMID 27188386)
- [NOG protein co-treated with methylmercuric chloride co-treated with dorsomorphin co-treated with 4-(5-benzo(1,3)dioxol-5-yl-4-pyridin-2-yl-1H-imidazol-2-yl)benzamide] results in increased expression of IER3 mRNA (PMID 27188386)
- [NOG protein co-treated with methylmercuric chloride co-treated with dorsomorphin co-treated with 4-(5-benzo(1,3)dioxol-5-yl-4-pyridin-2-yl-1H-imidazol-2-yl)benzamide] results in decreased expression of IFI16 mRNA (PMID 27188386)
- [NOG protein co-treated with methylmercuric chloride co-treated with dorsomorphin co-treated with 4-(5-benzo(1,3)dioxol-5-yl-4-pyridin-2-yl-1H-imidazol-2-yl)benzamide] results in increased expression of IGF1R mRNA (PMID 27188386)
- Acetylcysteine inhibits the reaction [methylmercuric chloride results in increased expression of IL6 mRNA] (PMID 27917510)
- NFKB1 protein affects the reaction [methylmercuric chloride results in increased expression of IL6 mRNA] (PMID 27917510)
- RELA protein affects the reaction [methylmercuric chloride results in increased expression of IL6 mRNA] (PMID 27917510)
- [NOG protein co-treated with methylmercuric chloride co-treated with dorsomorphin co-treated with 4-(5-benzo(1,3)dioxol-5-yl-4-pyridin-2-yl-1H-imidazol-2-yl)benzamide] results in increased expression of ILF3 mRNA (PMID 27188386)
- [NOG protein co-treated with methylmercuric chloride co-treated with dorsomorphin co-treated with 4-(5-benzo(1,3)dioxol-5-yl-4-pyridin-2-yl-1H-imidazol-2-yl)benzamide] results in increased expression of INPP5D mRNA (PMID 27188386)
- [NOG protein co-treated with methylmercuric chloride co-treated with dorsomorphin co-treated with 4-(5-benzo(1,3)dioxol-5-yl-4-pyridin-2-yl-1H-imidazol-2-yl)benzamide] results in increased expression of IRF2BP2 mRNA (PMID 27188386)
- [NOG protein co-treated with methylmercuric chloride co-treated with dorsomorphin co-treated with 4-(5-benzo(1,3)dioxol-5-yl-4-pyridin-2-yl-1H-imidazol-2-yl)benzamide] results in increased expression of IRS1 mRNA (PMID 27188386)
- [NOG protein co-treated with methylmercuric chloride co-treated with dorsomorphin co-treated with 4-(5-benzo(1,3)dioxol-5-yl-4-pyridin-2-yl-1H-imidazol-2-yl)benzamide] results in increased expression of IRX1 mRNA (PMID 27188386)
- [NOG protein co-treated with methylmercuric chloride co-treated with dorsomorphin co-treated with 4-(5-benzo(1,3)dioxol-5-yl-4-pyridin-2-yl-1H-imidazol-2-yl)benzamide] results in increased expression of IRX2 mRNA (PMID 27188386)
- [NOG protein co-treated with methylmercuric chloride co-treated with dorsomorphin co-treated with 4-(5-benzo(1,3)dioxol-5-yl-4-pyridin-2-yl-1H-imidazol-2-yl)benzamide] results in increased expression of IRX3 mRNA (PMID 27188386)
- [NOG protein co-treated with methylmercuric chloride co-treated with dorsomorphin co-treated with 4-(5-benzo(1,3)dioxol-5-yl-4-pyridin-2-yl-1H-imidazol-2-yl)benzamide] results in increased expression of KHSRP mRNA (PMID 27188386)
- [NOG protein co-treated with methylmercuric chloride co-treated with dorsomorphin co-treated with 4-(5-benzo(1,3)dioxol-5-yl-4-pyridin-2-yl-1H-imidazol-2-yl)benzamide] results in increased expression of KIF1A mRNA (PMID 27188386)
- [NOG protein co-treated with methylmercuric chloride co-treated with dorsomorphin co-treated with 4-(5-benzo(1,3)dioxol-5-yl-4-pyridin-2-yl-1H-imidazol-2-yl)benzamide] results in increased expression of KMT2D mRNA (PMID 27188386)
- [NOG protein co-treated with methylmercuric chloride co-treated with dorsomorphin co-treated with 4-(5-benzo(1,3)dioxol-5-yl-4-pyridin-2-yl-1H-imidazol-2-yl)benzamide] results in increased expression of L1CAM mRNA (PMID 27188386)
- [NOG protein co-treated with methylmercuric chloride co-treated with dorsomorphin co-treated with 4-(5-benzo(1,3)dioxol-5-yl-4-pyridin-2-yl-1H-imidazol-2-yl)benzamide] results in increased expression of LAMP2 mRNA (PMID 27188386)
- [NOG protein co-treated with methylmercuric chloride co-treated with dorsomorphin co-treated with 4-(5-benzo(1,3)dioxol-5-yl-4-pyridin-2-yl-1H-imidazol-2-yl)benzamide] results in increased expression of LARP1 mRNA (PMID 27188386)
- [NOG protein co-treated with methylmercuric chloride co-treated with dorsomorphin co-treated with 4-(5-benzo(1,3)dioxol-5-yl-4-pyridin-2-yl-1H-imidazol-2-yl)benzamide] results in increased expression of LIFR mRNA (PMID 27188386)
- [NOG protein co-treated with methylmercuric chloride co-treated with dorsomorphin co-treated with 4-(5-benzo(1,3)dioxol-5-yl-4-pyridin-2-yl-1H-imidazol-2-yl)benzamide] results in increased expression of LITAF mRNA (PMID 27188386)
- [NOG protein co-treated with methylmercuric chloride co-treated with dorsomorphin co-treated with 4-(5-benzo(1,3)dioxol-5-yl-4-pyridin-2-yl-1H-imidazol-2-yl)benzamide] results in decreased expression of LPGAT1 mRNA (PMID 27188386)
- [NOG protein co-treated with methylmercuric chloride co-treated with dorsomorphin co-treated with 4-(5-benzo(1,3)dioxol-5-yl-4-pyridin-2-yl-1H-imidazol-2-yl)benzamide] results in increased expression of LRP8 mRNA (PMID 27188386)
- [NOG protein co-treated with methylmercuric chloride co-treated with dorsomorphin co-treated with 4-(5-benzo(1,3)dioxol-5-yl-4-pyridin-2-yl-1H-imidazol-2-yl)benzamide] results in increased expression of LRRN3 mRNA (PMID 27188386)
- methylmercuric chloride promotes the reaction [LTBR protein binds to OSM protein] (PMID 31878059)
- methylmercuric chloride promotes the reaction [OSM protein binds to LTBR protein] (PMID 37193757)
- [NOG protein co-treated with methylmercuric chloride co-treated with dorsomorphin co-treated with 4-(5-benzo(1,3)dioxol-5-yl-4-pyridin-2-yl-1H-imidazol-2-yl)benzamide] results in increased expression of LYN mRNA (PMID 27188386)
- [NOG protein co-treated with methylmercuric chloride co-treated with dorsomorphin co-treated with 4-(5-benzo(1,3)dioxol-5-yl-4-pyridin-2-yl-1H-imidazol-2-yl)benzamide] results in increased expression of MAB21L2 mRNA (PMID 27188386)
- [NOG protein co-treated with methylmercuric chloride co-treated with dorsomorphin co-treated with 4-(5-benzo(1,3)dioxol-5-yl-4-pyridin-2-yl-1H-imidazol-2-yl)benzamide] results in increased expression of MAFF mRNA (PMID 27188386)
- [NOG protein co-treated with methylmercuric chloride co-treated with dorsomorphin co-treated with 4-(5-benzo(1,3)dioxol-5-yl-4-pyridin-2-yl-1H-imidazol-2-yl)benzamide] results in increased expression of MAP1B mRNA (PMID 27188386)
- [NOG protein co-treated with methylmercuric chloride co-treated with dorsomorphin co-treated with 4-(5-benzo(1,3)dioxol-5-yl-4-pyridin-2-yl-1H-imidazol-2-yl)benzamide] results in increased expression of MARVELD2 mRNA (PMID 27188386)
- [Tetrachlorodibenzodioxin co-treated with 3,4,5,3',4'-pentachlorobiphenyl co-treated with 2,4,5,2',4',5'-hexachlorobiphenyl co-treated with perfluorooctane sulfonic acid co-treated with hexabromocyclododecane co-treated with 2,2',4,4'-tetrabromodiphenyl ether co-treated with tributyltin co-treated with methylmercuric chloride] results in increased expression of MC2R mRNA (PMID 25765474)
- [NOG protein co-treated with methylmercuric chloride co-treated with dorsomorphin co-treated with 4-(5-benzo(1,3)dioxol-5-yl-4-pyridin-2-yl-1H-imidazol-2-yl)benzamide] results in increased expression of MCC mRNA (PMID 27188386)
- [NOG protein co-treated with methylmercuric chloride co-treated with dorsomorphin co-treated with 4-(5-benzo(1,3)dioxol-5-yl-4-pyridin-2-yl-1H-imidazol-2-yl)benzamide] results in increased expression of ME1 mRNA (PMID 27188386)
- [NOG protein co-treated with methylmercuric chloride co-treated with dorsomorphin co-treated with 4-(5-benzo(1,3)dioxol-5-yl-4-pyridin-2-yl-1H-imidazol-2-yl)benzamide] results in increased expression of MEX3B mRNA (PMID 27188386)
- [NOG protein co-treated with methylmercuric chloride co-treated with dorsomorphin co-treated with 4-(5-benzo(1,3)dioxol-5-yl-4-pyridin-2-yl-1H-imidazol-2-yl)benzamide] results in increased expression of MFHAS1 mRNA (PMID 27188386)
- [NOG protein co-treated with methylmercuric chloride co-treated with dorsomorphin co-treated with 4-(5-benzo(1,3)dioxol-5-yl-4-pyridin-2-yl-1H-imidazol-2-yl)benzamide] results in increased expression of MGAT4B mRNA (PMID 27188386)
- NEXN-AS1 protein affects the reaction [methylmercuric chloride results in increased expression of MIAT mRNA] (PMID 31878059)
- [NOG protein co-treated with methylmercuric chloride co-treated with dorsomorphin co-treated with 4-(5-benzo(1,3)dioxol-5-yl-4-pyridin-2-yl-1H-imidazol-2-yl)benzamide] results in increased expression of MICALL1 mRNA (PMID 27188386)
- [NOG protein co-treated with methylmercuric chloride co-treated with dorsomorphin co-treated with 4-(5-benzo(1,3)dioxol-5-yl-4-pyridin-2-yl-1H-imidazol-2-yl)benzamide] results in increased expression of MICB mRNA (PMID 27188386)
- [NOG protein co-treated with methylmercuric chloride co-treated with dorsomorphin co-treated with 4-(5-benzo(1,3)dioxol-5-yl-4-pyridin-2-yl-1H-imidazol-2-yl)benzamide] results in increased expression of MKI67 mRNA (PMID 27188386)
- [NOG protein co-treated with methylmercuric chloride co-treated with dorsomorphin co-treated with 4-(5-benzo(1,3)dioxol-5-yl-4-pyridin-2-yl-1H-imidazol-2-yl)benzamide] results in decreased expression of MKLN1 mRNA (PMID 27188386)
- [NOG protein co-treated with methylmercuric chloride co-treated with dorsomorphin co-treated with 4-(5-benzo(1,3)dioxol-5-yl-4-pyridin-2-yl-1H-imidazol-2-yl)benzamide] results in increased expression of MN1 mRNA (PMID 27188386)
- [NOG protein co-treated with methylmercuric chloride co-treated with dorsomorphin co-treated with 4-(5-benzo(1,3)dioxol-5-yl-4-pyridin-2-yl-1H-imidazol-2-yl)benzamide] results in increased expression of MSX2 mRNA (PMID 27188386)
- [NOG protein co-treated with methylmercuric chloride co-treated with dorsomorphin co-treated with 4-(5-benzo(1,3)dioxol-5-yl-4-pyridin-2-yl-1H-imidazol-2-yl)benzamide] results in increased expression of MTHFD1L mRNA (PMID 27188386)
